5 reactions in ModelSEED biochemistry, ordered through shared intermediates.

1. H2O + S-Adenosyl-homocysteine <=> Adenine + S-Ribosylhomocysteine
  S-Adenosyl-L-homocysteine homocysteinylribohydrolase, rxn00143; EC 3.2.2.9; dG'0 -0.1 +/- 0.7 kcal/mol (eQuilibrator)
2. S-Ribosylhomocysteine => Homocysteine + 4-5-dihydroxy-2-3-pentanedione
  S-ribosylhomocysteine lyase, rxn05958; EC 4.4.1.21; dG'0 -3.5 +/- 0.7 kcal/mol (eQuilibrator)
3. Homocysteine + 5-Methyltetrahydropteroyltri-L-glutamate => L-Methionine + tetrahydropteroyl tri-L-glutamate
  tetrahydropteroyltriglutamate methyltransferase, rxn19900; EC 2.1.1.14
4. H2O + ATP + L-Methionine => Phosphate + PPi + S-Adenosyl-L-methionine
  ATP:L-methionine S-adenosyltransferase, rxn00126; EC 2.5.1.6
5. S-Adenosyl-L-methionine + Demethylated-methyl-acceptors <=> S-Adenosyl-homocysteine + Methylated-methyl-acceptors
  RXN-7605.c, rxn24326; EC 2.1.1.-

The MetaCyc pathway above is S-adenosyl-L-methionine cycle I.
Classes: S-adenosyl-L-methionine cycle; L-methionine Salvage; L-methionine Biosynthesis; Proteinogenic Amino Acid Biosynthesis; Amino Acid Biosynthesis
Contains: S-adenosyl-L-methionine biosynthesis